Organism: Chlorobium phaeovibrioides (strain DSM 265 / 1930) (Prosthecochloris vibrioformis (strain DSM 265))

Sub-pathway: (S)-tetrahydrodipicolinate from L-aspartate
Step 3 of 4: 4-hydroxy-tetrahydrodipicolinate synthase, gene dapA (Cvib_1403), UniProt A4SG05, EC 4.3.3.7
  L-aspartate 4-semialdehyde + pyruvate = (2S,4S)-4-hydroxy-2,3,4,5-tetrahydrodipicolinate + H2O + H(+) [RHEA:34171]
  Location: Cytoplasm
  Function: Catalyzes the condensation of (S)-aspartate-beta-semialdehyde [(S)-ASA] and pyruvate to 4-hydroxy-tetrahydrodipicolinate (HTPA).
  Evidence for the pathway: by sequence model
Step 4 of 4: 4-hydroxy-tetrahydrodipicolinate reductase, gene dapB (Cvib_0390), UniProt A4SD53, EC 1.17.1.8
  (S)-2,3,4,5-tetrahydrodipicolinate + NAD(+) + H2O = (2S,4S)-4-hydroxy-2,3,4,5-tetrahydrodipicolinate + NADH + H(+) [RHEA:35323]
  (S)-2,3,4,5-tetrahydrodipicolinate + NADP(+) + H2O = (2S,4S)-4-hydroxy-2,3,4,5-tetrahydrodipicolinate + NADPH + H(+) [RHEA:35331]
  Location: Cytoplasm
  Evidence for the pathway: by sequence model

Pathway: L-lysine biosynthesis via DAP pathway (amino-acid biosynthesis) in Chlorobium phaeovibrioides (strain DSM 265 / 1930) (Prosthecochloris vibrioformis (strain DSM 265)).
